Peptidoglycan biosynthesis in Clostridium kluyveri (strain ATCC 8527 / DSM 555 / NBRC 12016 / NCIMB 10680 / K1)

Class: Cell wall biogenesis

Member: D-alanine--D-alanine ligase, gene ddl (CKL_2914), UniProt A5N1C9, EC 6.3.2.4
  2 D-alanine + ATP = D-alanyl-D-alanine + ADP + phosphate + H(+) [RHEA:11224]
  Cofactors: Mg(2+), Mn(2+)
  Location: Cytoplasm
  Evidence for the pathway: by sequence model
Member: Phospho-N-acetylmuramoyl-pentapeptide-transferase, gene mraY (CKL_1186), UniProt A5N7E7, EC 2.7.8.13
  UDP-N-acetyl-alpha-D-muramoyl-L-alanyl-gamma-D-glutamyl-meso-2,6-diaminopimeloyl-D-alanyl-D-alanine + di-trans,octa-cis-undecaprenyl phosphate = di-trans,octa-cis-undecaprenyl diphospho-N-acetyl-alpha-D-muramoyl-L-alanyl-D-glutamyl-meso-2,6-diaminopimeloyl-D-alanyl-D-alanine + UMP [RHEA:28386]
  Cofactors: Mg(2+)
  Location: Cell membrane; Multi-pass membrane protein
  Evidence for the pathway: by sequence model
Member: UDP-N-acetylenolpyruvoylglucosamine reductase, gene murB (CKL_3565), UniProt A5N360, EC 1.3.1.98
  UDP-N-acetyl-alpha-D-muramate + NADP(+) = UDP-N-acetyl-3-O-(1-carboxyvinyl)-alpha-D-glucosamine + NADPH + H(+) [RHEA:12248]
  Cofactors: FAD
  Location: Cytoplasm
  Evidence for the pathway: by sequence model
Member: UDP-N-acetylmuramate--L-alanine ligase, gene murC (CKL_0143), UniProt A5N4I2, EC 6.3.2.8
  UDP-N-acetyl-alpha-D-muramate + L-alanine + ATP = UDP-N-acetyl-alpha-D-muramoyl-L-alanine + ADP + phosphate + H(+) [RHEA:23372]
  Location: Cytoplasm
  Evidence for the pathway: by sequence model
Member: UDP-N-acetylmuramoylalanine--D-glutamate ligase, gene murD (CKL_0181), UniProt A5N4L3, EC 6.3.2.9
  UDP-N-acetyl-alpha-D-muramoyl-L-alanine + D-glutamate + ATP = UDP-N-acetyl-alpha-D-muramoyl-L-alanyl-D-glutamate + ADP + phosphate + H(+) [RHEA:16429]
  Location: Cytoplasm
  Evidence for the pathway: by sequence model
Member: UDP-N-acetylglucosamine--N-acetylmuramyl-(pentapeptide) pyrophosphoryl-undecaprenol N-acetylglucosamine transferase, gene murG (CKL_2139), UniProt A5MZ55, EC 2.4.1.227
  di-trans,octa-cis-undecaprenyl diphospho-N-acetyl-alpha-D-muramoyl-L-alanyl-D-glutamyl-meso-2,6-diaminopimeloyl-D-alanyl-D-alanine + UDP-N-acetyl-alpha-D-glucosamine = di-trans,octa-cis-undecaprenyl diphospho-[N-acetyl-alpha-D-glucosaminyl-(1->4)]-N-acetyl-alpha-D-muramoyl-L-alanyl-D-glutamyl-meso-2,6-diaminopimeloyl-D-alanyl-D-alanine + UDP + H(+) [RHEA:31227]
  Location: Cell membrane; Peripheral membrane protein; Cytoplasmic side
  Evidence for the pathway: by sequence model
Member: Glutamate racemase, gene murI (CKL_0131), UniProt A5N4H0, EC 5.1.1.3
  L-glutamate = D-glutamate [RHEA:12813]
  Function: Provides the (R)-glutamate required for cell wall biosynthesis.
  Evidence for the pathway: by sequence model
